MNXR173408: beta-D-Glucosyl-2-coumarinate glucohydrolase

Reaction: cis-beta-D-glucosyl-2-hydroxycinnamate + H2O = alpha-D-glucose + cis-2-coumarate
Mass and charge balanced.
Compounds:
- cis-beta-D-glucosyl-2-hydroxycinnamate (MNXM1103327; chebi:62223), C15H17O8, charge -1, SMILES O=C([O-])/C=C\C1=C(O[C@@H]2O[C@H](CO)[C@@H](O)[C@H](O)[C@H]2O)C=CC=C1
- H2O (WATER; mnx:WATER), H2O, charge 0, SMILES [H]O[H]
- alpha-D-glucose (MNXM1105027; chebi:17925), C6H12O6, charge 0, SMILES OC[C@H]1O[C@H](O)[C@H](O)[C@@H](O)[C@@H]1O
- cis-2-coumarate (MNXM1107777; chebi:47921), C9H7O3, charge -1, SMILES O=C([O-])/C=C\C1=CC=CC=C1O
EC numbers: 3.2.1.21 (beta-glucosidase)

The same reaction in each source database:
- ModelSEED rxn15506 (beta-D-Glucosyl-2-coumarinate glucohydrolase; R04998): H2O + beta-D-Glucosyl-2-coumarinate = 2-Coumarinate + alpha-D-Glucose
